Left side:
- 3-hydroxypropanamide: CHEBI:234505; formula C3H7NO2, charge 0; SMILES NC(=O)CCO
Right side:
- 3-hydroxypropanonitrile: CHEBI:234504; formula C3H5NO, charge 0; SMILES N#CCCO
- H2O [water]: CHEBI:15377; formula H2O, charge 0; SMILES O
Reaction SMILES (left to right): NC(=O)CCO>>N#CCCO.[H]O[H]
Status: approved, chemically balanced.

Literature: PMID:2013281

These participants make up RHEA:85691: 3-hydroxypropanamide = 3-hydroxypropanonitrile + H2O
Gene Ontology function: GO:0018822 nitrile hydratase activity
Specific form of: an aliphatic primary amide = an aliphatic nitrile + H2O (RHEA:12673)
